rebaudioside B + UDP-alpha-D-glucose = rebaudioside A + UDP
Rhea reaction RHEA:61760

Left side:
- rebaudioside B [rebaudioside B(1−)]: CHEBI:145013; formula C38H59O18, charge -1; SMILES C=C1C[C@@]23CC[C@H]4[C@@](C)(CCC[C@@]4(C)C(=O)[O-])[C@@H]2CC[C@]1(O[C@@H]1O[C@H](CO)[C@@H](O)[C@H](O[C@@H]2O[C@H](CO)[C@@H](O)[C@H](O)[C@H]2O)[C@H]1O[C@@H]1O[C@H](CO)[C@@H](O)[C@H](O)[C@H]1O)C3
- UDP-alpha-D-glucose [UDP-α-D-glucose(2−)]: CHEBI:58885; formula C15H22N2O17P2, charge -2; SMILES O=c1ccn([C@@H]2O[C@H](COP(=O)([O-])OP(=O)([O-])O[C@H]3O[C@H](CO)[C@@H](O)[C@H](O)[C@H]3O)[C@@H](O)[C@H]2O)c(=O)[nH]1
Right side:
- rebaudioside A: CHEBI:145012; formula C44H70O23, charge 0; SMILES C=C1C[C@@]23CC[C@H]4[C@@](C)(CCC[C@@]4(C)C(=O)O[C@@H]4O[C@H](CO)[C@@H](O)[C@H](O)[C@H]4O)[C@@H]2CC[C@]1(O[C@@H]1O[C@H](CO)[C@@H](O)[C@H](O[C@@H]2O[C@H](CO)[C@@H](O)[C@H](O)[C@H]2O)[C@H]1O[C@@H]1O[C@H](CO)[C@@H](O)[C@H](O)[C@H]1O)C3
- UDP [UDP(3−)]: CHEBI:58223; formula C9H11N2O12P2, charge -3; SMILES O=c1ccn([C@@H]2O[C@H](COP(=O)([O-])OP(=O)([O-])[O-])[C@@H](O)[C@H]2O)c(=O)[nH]1
Reaction SMILES (left to right): [H][C@]12CC[C@]34CC(=C)[C@](O[C@@H]5O[C@H](CO)[C@@H](O)[C@H](O[C@@H]6O[C@H](CO)[C@@H](O)[C@H](O)[C@H]6O)[C@H]5O[C@@H]5O[C@H](CO)[C@@H](O)[C@H](O)[C@H]5O)(CC[C@@]3([H])[C@]1(C)CCC[C@@]2(C)C(=O)[O-])C4.O=C1C=CN([C@@H]2O[C@H](COP(=O)([O-])OP(=O)([O-])O[C@H]3O[C@H](CO)[C@@H](O)[C@H](O)[C@H]3O)[C@@H](O)[C@H]2O)C(=O)N1>>[H][C@]12CC[C@]34CC(=C)[C@](O[C@@H]5O[C@H](CO)[C@@H](O)[C@H](O[C@@H]6O[C@H](CO)[C@@H](O)[C@H](O)[C@H]6O)[C@H]5O[C@@H]5O[C@H](CO)[C@@H](O)[C@H](O)[C@H]5O)(CC[C@@]3([H])[C@]1(C)CCC[C@@]2(C)C(=O)O[C@@H]1O[C@H](CO)[C@@H](O)[C@H](O)[C@H]1O)C4.O=C1C=CN([C@@H]2O[C@H](COP(=O)([O-])OP(=O)([O-])[O-])[C@@H](O)[C@H]2O)C(=O)N1
Status: approved, chemically balanced.
Gene Ontology function: GO:0102382 rebaudioside B glucosyltransferase activity
Cross-references: MetaCyc RXN-13518

Enzymes curated in Swiss-Prot (1 proteins, 1 organisms):
- Stevia rebaudiana (Stevia) (Eupatorium rebaudianum): UGT74G1, UDP-glycosyltransferase 74G1 (Q6VAA6; physiological direction left-to-right; experimental; PMID:15610349)

Literature: PMID:15610349
